Organism: Homo sapiens
Source: CollecTRI2
Regulator class: other regulator or complex
Content: signed links from curated resources and from text mining of abstracts (ExTRI2); counts in brackets are statements of an increase or a decrease

Activated targets (11):
- HDAC1 (histone deacetylase 1): GOA
- PRKCD (protein kinase C delta): GOA; PMID 24008408
- PRKCQ (protein kinase C theta): GOA; PMID 24008408
- HAS1 (hyaluronan synthase 1): GOA; PMID 17324121
- CDK4 (cyclin dependent kinase 4): GOA
- HYAL2 (hyaluronidase 2): GOA; PMID 17324121
- PPARG (peroxisome proliferator activated receptor gamma): GOA
- HAS3 (hyaluronan synthase 3): GOA; PMID 17324121
- NR4A3 (nuclear receptor subfamily 4 group A member 3): GOA; PMID 23554459
- HYAL1 (hyaluronidase 1): GOA; PMID 17324121
- HAS2 (hyaluronan synthase 2): GOA; PMID 17324121

Repressed targets (2):
- ACTA2 (actin alpha 2, smooth muscle): GOA; PMID 25089138
- TAGLN (transgelin): GOA; PMID 25089138

Regulator: PDGFB (platelet derived growth factor subunit B)
